Organism: Mus musculus

Receptors in cell-cell communication lists:
- [this ligand]: listed by CellChatDB v2; PCDH signalling; cell-cell contact; PMID 35253643, 32694982

Ligand: Pcdha5